Reaction: H2O + Nicotinamide hypoxanthine dinucleotide phosphate <-> Nicotinamide + IDPribose 2'-phosphate (SABIO-RK)

Oryctolagus cuniculus: NAD(P)+ nucleosidase (EC 3.2.2.6). Source: Purification and characterization of a pyridine nucleotide glycohydrolase from rabbit spleen (PMID 2613697).
  - Nicotinamide hypoxanthine dinucleotide phosphate + H2O => IDPribose 2'-phosphate + Nicotinamide; tissue spleen; rate law Michaelis-Menten; pH 6.5, 39 °C; Km(Nicotinamide hypoxanthine dinucleotide phosphate) 5.7e-05 M, Vmax/Km(Nicotinamide hypoxanthine dinucleotide phosphate) 0.3033 l g^-1 s^-1, concentration(Nicotinamide hypoxanthine dinucleotide phosphate) 0 to 0.004 M, concentration(unknown compound) 0.0037 mg/ml, Vmax 1.733e-05 mol s^-1 g^-1